Reaction: 1-16:1(9Z)-2-lysophosphatidylcholine + (5Z,8Z,11Z,14Z,17Z)-eicosapentaenoyl-CoA = Phosphatidylcholine(16:1(9Z)/20:5(5Z,8Z,11Z,14Z,17Z)) + CoA
Not balanced or not checked.

The same reaction in each source database:
- BiGG: Coenzyme A + Phosphatidylcholine(16:1(9Z)/20:5(5Z,8Z,11Z,14Z,17Z)) = Timnodonyl coenzyme A + 1-16:1(9Z)-2-lysophosphatidylcholine

Names: 2-lysophosphatidylcholine O-acyl transferase (16:1(9Z)/20:5(5Z,8Z,11Z,14Z,17Z))

Source identifiers: BiGG LPCAT_HDE_EPA_sn2_c
MetaNetX MNXR159262
